CMP-3-deoxy-D-manno-octulosonate biosynthesis in Chlorobaculum parvum (strain DSM 263 / NCIMB 8327) (Chlorobium vibrioforme subsp. thiosulfatophilum)

Class: Nucleotide-sugar biosynthesis

Sub-pathway: CMP-3-deoxy-D-manno-octulosonate from 3-deoxy-D-manno-octulosonate and CTP
Step 1 of 1: 3-deoxy-manno-octulosonate cytidylyltransferase, gene kdsB (Cpar_0372), UniProt B3QL08, EC 2.7.7.38
  3-deoxy-alpha-D-manno-oct-2-ulosonate + CTP = CMP-3-deoxy-beta-D-manno-octulosonate + diphosphate [RHEA:23448]
  Location: Cytoplasm
  Function: Activates KDO (a required 8-carbon sugar) for incorporation into bacterial lipopolysaccharide in Gram-negative bacteria.
  Evidence for the pathway: by sequence model
